Trp63: innate immunity interactions
Curated in InnateDB. Organism: Mus musculus.

- Sox2 interacts with Trp63 (physical association; Trp63 dna). chromatin immunoprecipitation assay, squamous epithelial cell, squamous cell carcinoma cell, PMID 24909994
- Trp63 interacts with Hes1 (transcriptional regulation; Hes1 dna). chromatin immunoprecipitation assays, keratinocyte, PMID 16618808
- Trp63 interacts with Irf6 (physical association; Irf6 dna). chromatin immunoprecipitation assay, palate, PMID 20424327